ModelSEED model template for microbial. Each reaction is followed by the functional roles that bring it into a model.

O2 + H+ + phenazine-1-carboxylic acid + NADH-P-OR-NOP <=> H2O + 1-phenazinecarboxylic acid, 2-hydroxy + NAD-P-OR-NOP (rxn25342; gapfilling)
H+ + 1-phenazinecarboxylic acid, 2-hydroxy => CO2 + 2-hydroxy-5,10-diazaanthracene (rxn25345; gapfilling)
H2O + Acceptor + L-sorbosone 2,6-lactone <=> H+ + L-Sorbosonate + Donor-H2 (rxn25347; gapfilling)
O2 + emodin dianthrone <=> 2 H2O + 1,3,4,6,8,15-Hexahydroxy-10,13-dimethyl-dibenzo[a,o]perylene-7,16-dione (rxn25350; gapfilling)
1,3,4,6,8,15-Hexahydroxy-10,13-dimethyl-dibenzo[a,o]perylene-7,16-dione <=> 2 H+ + Hypericin (rxn25351; gapfilling)
Glucosylated-Glucose-Acceptors + IAA-Asp <=> IAA-Asp-N-Glc + Non-Glucosylated-Glucose-Acceptors (rxn25352; gapfilling)
Glucosylated-Glucose-Acceptors + IAA-Glu <=> IAA-Glu-N-Glc + Non-Glucosylated-Glucose-Acceptors (rxn25353; gapfilling)
Indoleacetate + Glucosylated-Glucose-Acceptors <=> IAA-N-Glc + Non-Glucosylated-Glucose-Acceptors (rxn25354; gapfilling)
H2O + IAA-Asp-N-Glc <=> L-Aspartate + IAA-N-Glc (rxn25355; gapfilling)
H2O + IAA-Glu-N-Glc <=> L-Glutamate + IAA-N-Glc (rxn25356; gapfilling)
IAA-Val => 6-OH-IAA-Val (rxn25357; gapfilling)
IAA-Phe => 6-OH-IAA-Phe (rxn25358; gapfilling)
ATP + L-Valine + Indoleacetate => PPi + AMP + H+ + IAA-Val (rxn25361; gapfilling)
ATP + L-Phenylalanine + Indoleacetate => PPi + AMP + H+ + IAA-Phe (rxn25362; gapfilling)
H+ + 2-indolinone-3-acetate + Glucosylated-Glucose-Acceptors <=> 1-O-{2-oxoindol-3-ylacetyl)-beta-D-glucopyranoside + Non-Glucosylated-Glucose-Acceptors (rxn25364; gapfilling)
2-oxindole-3-acetyl-asp + Glucosylated-Glucose-Acceptors <=> OxIAA-Asp-N-Glc + Non-Glucosylated-Glucose-Acceptors (rxn25367; gapfilling)
2'-(5''-triphosphoribosyl)-3'-dephospho-CoA + apo-malonate-decarboxylases <=> PPi + Holo-malonate-decarboxylases (rxn25372; gapfilling)
OxIAA-Asp-N-Glc + Glucosylated-Glucose-Acceptors <=> OxIAA-Asp-N-Glc-Glc + Non-Glucosylated-Glucose-Acceptors (rxn25373; gapfilling)
H+ + 2-acetyl-4-(3-acetyl-2,4,6-trihydroxy-5-methylphenyl)-3,5-dihydroxy-4-methylcyclohexa-2,5-dien-1-one => H2O + (S)-usnate (rxn25379; gapfilling)
2-indolinone-3-acetate => 3-OH-2-oxindole-3-acetate (rxn25380; gapfilling)
3-OH-2-oxindole-3-acetate + Glucosylated-Glucose-Acceptors <=> Dioxindole-3-Acetyl-3-O-hexoses + Non-Glucosylated-Glucose-Acceptors (rxn25381; gapfilling)
DMAPP + Geranyldiphosphate + deoxycohumulone <=> 2 PPi + H+ + Hyperforin (rxn25382; gapfilling)
8 Isopentenyldiphosphate + Farnesyldiphosphate => 8 PPi + all-trans-undecaprenyl diphosphate (rxn25383; gapfilling)
9 Isopentenyldiphosphate + Farnesyldiphosphate => 9 PPi + all-trans-dodecaprenyl diphosphate (rxn25384; gapfilling)
Sedoheptulose7-phosphate => Phosphate + 2-epi-5-epi-valiolone (rxn25385; gapfilling)
2-epi-5-epi-valiolone <=> 5-epi-valiolone (rxn25386; gapfilling)
5-epi-valiolone => H2O + valienone (rxn25387; gapfilling)
ATP + valienone => ADP + H+ + valienone-7-phosphate (rxn25389; gapfilling)
validone-7-phosphate => 2 H+ + valienone-7-phosphate (rxn25391; gapfilling)
Dichloroacetate => Oxalate (rxn25397; gapfilling)
Trichloroethanol + UDP-GLUCOSE <=> UDP + H+ + trichloroethanol glucoside (rxn25399; gapfilling)
2-Oxobutyrate => 5-hydroxy-2-oxopentanoate (rxn25411; gapfilling)
5-hydroxy-2-oxopentanoate <=> H2O + 2-keto-4-pentenoate (rxn25412; gapfilling)
2-keto-4-pentenoate <=> 2 H+ + 2-oxopenta-3,4-dienoate (rxn25413; gapfilling)
2-oxopenta-3,4-dienoate <=> 2-(2-methylidenecyclopropyl)-2-oxoacetate (rxn25414; gapfilling)
H2O + Acetyl-CoA + 2-(2-methylidenecyclopropyl)-2-oxoacetate => CoA + H+ + 2-hydroxy-2-(2-methylidenecyclopropyl)butanedioic acid (rxn25415; gapfilling)
2-hydroxy-2-(2-methylidenecyclopropyl)butanedioic acid <=> 2-hydroxy-3-(2-methylidenecyclopropyl)butanedioic acid (rxn25416; gapfilling)
2-hydroxy-3-(2-methylidenecyclopropyl)butanedioic acid => 2 H+ + 2-(2-methylidenecyclopropyl)-3-oxobutanedioic acid (rxn25417; gapfilling)
CO2 + 2-methylene-alpha-oxocyclopropanepropanoic acid => H+ + 2-(2-methylidenecyclopropyl)-3-oxobutanedioic acid (rxn25418; gapfilling)
L-Alanine + 2-methylene-alpha-oxocyclopropanepropanoic acid => Pyruvate + L-Hypoglycin (rxn25419; gapfilling)
1-methylpyrrolidine-2-acetyl-CoA => Acetyl-CoA + 1-Methylpyrrolinium (rxn25435; gapfilling)
Acetyl-CoA + 1-methylpyrrolidine-2-acetyl-CoA <=> CoA + 4-(1-methyl-2-pyrrolidinyl)-3-oxobutanoyl-CoA (rxn25436; gapfilling)
4-(1-methyl-2-pyrrolidinyl)-3-oxobutanoyl-CoA => CoA + 4-(1-methyl-2-pyrrolidinyl)-3-oxobutanoate methyl ester (rxn25437; gapfilling)
4-(1-methyl-2-pyrrolidinyl)-3-oxobutanoate methyl ester => 4-(1-methyl-5-hydroxy-2-pyrrolidinyl)-3-oxobutanoate methyl ester (rxn25438; gapfilling)
4-(1-methyl-5-hydroxy-2-pyrrolidinyl)-3-oxobutanoate methyl ester <=> H2O + 2-carbomethoxy-3-tropinone (rxn25439; gapfilling)
H+ + 1-Methylpyrrolinium + acetonedicarboxylate <=> CO2 + 4-(1-methyl-2-pyrrolidinyl)-3-oxobutanoate (rxn25443; gapfilling)
4-(1-methyl-2-pyrrolidinyl)-3-oxobutanoate + Methylated-methyl-acceptors <=> 4-(1-methyl-2-pyrrolidinyl)-3-oxobutanoate methyl ester + Demethylated-methyl-acceptors (rxn25444; gapfilling)
S-Adenosyl-L-methionine + DMKH2-9 => S-Adenosyl-homocysteine + H+ + MKH2-9 (rxn25447; gapfilling)
S-Adenosyl-L-methionine + (S)-isoandrocymbine <=> S-Adenosyl-homocysteine + H+ + O-Methylandrocymbine (rxn25450; gapfilling)
NADPH + O-Methylandrocymbine <=> NADP + Colcemid (rxn25451; gapfilling)
NADPH + Colcemid => NADP + Deacetylcolchicine (rxn25452; gapfilling)
Acetyl-CoA + Deacetylcolchicine => CoA + H+ + Colchicine (rxn25453; gapfilling)
S-Adenosyl-L-methionine + DMKH2-6 => S-Adenosyl-homocysteine + H+ + Menaquinol6 (rxn25456; gapfilling)
H+ + 3-heptaprenyl-4-hydroxybenzoate => CO2 + 2-heptaprenylphenol (rxn25457; gapfilling)
NADPH + O2 + H+ + 2-heptaprenylphenol => H2O + NADP + 2-heptaprenyl-6-hydroxyphenol (rxn25458; gapfilling)
NADPH + O2 + H+ + 2-methoxy-6-(all-trans-heptaprenyl)phenol => H2O + NADP + 2-methoxy-6-all trans-heptaprenyl-2-methoxy-1,4-benzoquinol (rxn25459; gapfilling)
NADPH + O2 + H+ + 6-methoxy-3-methyl-2-all-trans-heptaprenyl-1,4-benzoquinol => H2O + NADP + 2-heptaprenyl-3-methyl-5-hydroxy-6-methoxy-1,4-benzoquinol (rxn25460; gapfilling)
H+ + 3-decaprenyl-4-hydroxybenzoate => CO2 + 2-decaprenylphenol (rxn25461; gapfilling)
NADPH + O2 + H+ + 2-decaprenylphenol => H2O + NADP + 2-decaprenyl-6-hydroxyphenol (rxn25462; gapfilling)
NADPH + O2 + H+ + 2-methoxy-6-(all-trans-decaprenyl)phenol => H2O + NADP + 2-methoxy-6-all trans-decaprenyl-2-methoxy-1,4-benzoquinol (rxn25463; gapfilling)
O2 + 6-methoxy-3-methyl-2-all-trans-decaprenyl-1,4-benzoquinol + Donor-H2 <=> H2O + Acceptor + 3-demethylubiquinol-10 (rxn25464; gapfilling)
2 NADP + 2 H+ + 4 e- <=> 2 NADPH (rxn25467; gapfilling)
O2 + 2 H+ + 2-methoxy-6-(all-trans-nonaprenyl)phenol => H2O + 2-methoxy-6-all trans-nonaprenyl-2-methoxy-1,4-benzoquinol (rxn25468; gapfilling)
NADH + O2 + H+ + 2-nonaprenyl-3-methyl-6-methoxy-1,4-benzoquinol <=> H2O + NAD + 3-demethylubiquinol-9 (rxn25469; gapfilling)
NADPH + O2 + H+ + 3-Octaprenyl-4-hydroxybenzoate => H2O + NADP + 3,4-dihydroxy-5-all-trans-octaprenylbenzoate (rxn25474; gapfilling)
NADPH + O2 + H+ + Nonaprenyl-4-hydroxybenzoate => H2O + NADP + 3,4-dihydroxy-5-all-trans-nonaprenylbenzoate (rxn25475; gapfilling)
NADPH + O2 + H+ + 3-decaprenyl-4-hydroxybenzoate => H2O + NADP + 3,4-dihydroxy-5-all-trans-decaprenylbenzoate (rxn25476; gapfilling)
H+ + 3-(3,7,11,15,19,23-octamethyltetracosa-2,6,10,14,18,22-hexaenyl) -4-hydroxy-5-methoxy-benzoic acid => CO2 + 2-Octaprenyl-6-methoxyphenol (rxn25479; gapfilling)
H+ + 3-(3,7,11,15,19,23-nonamethyltetracosa-2,6,10,14,18,22-hexaenyl) -4-hydroxy-5-methoxy-benzoic acid => CO2 + 2-methoxy-6-(all-trans-nonaprenyl)phenol (rxn25480; gapfilling)
H+ + 3-(3,7,11,15,19,23-decamethyltetracosa-2,6,10,14,18,22-hexaenyl) -4-hydroxy-5-methoxy-benzoic acid => CO2 + 2-methoxy-6-(all-trans-decaprenyl)phenol (rxn25481; gapfilling)
NADPH + O2 + H+ + 3-heptaprenyl-4-hydroxybenzoate => H2O + NADP + 3,4-dihydroxy-5-all-trans-heptaprenylbenzoate (rxn25482; gapfilling)
H+ + 3-(3,7,11,15,19,23-heptamethyltetracosa-2,6,10,14,18,22-hexaenyl) -4-hydroxy-5-methoxy-benzoic acid => CO2 + 2-methoxy-6-(all-trans-heptaprenyl)phenol (rxn25483; gapfilling)
Tropine + ACYL-COA <=> CoA + O-acyltropines (rxn25486; gapfilling)
H2O + NAD + 4,4'-Diaponeurosporen-4-al <=> NADH + 2 H+ + 4,4'-Diaponeurosporenic acid (rxn25490; gapfilling)
H+ + 4,4'-Diaponeurosporenic acid + NDP-glucoses <=> Glycosyl-4,4'-diaponeurosporenoate + Nucleoside-Diphosphates (rxn25491; gapfilling)
2 NADPH + 2 H+ + Fatty-Acyl-CoA <=> 2 NADP + CoA + Long-chain-alcohols (rxn25507; gapfilling)
Ubiquinol-8 + Acceptor <=> Ubiquinone-8 + Donor-H2 (rxn25512; gapfilling)
Acceptor + ubiquinol(9) <=> Ubiquinone-9 + Donor-H2 (rxn25513; gapfilling)
Acceptor + ubiquinol(10) <=> Ubidecarenone + Donor-H2 (rxn25514; gapfilling)
H2O + NH3 + Ubidecarenone => CO2 + 7 H+ + rhodoquinone-10 (rxn25515; gapfilling)
Icosanoyl-CoA + 1-Dodecanol => CoA + arachidoyl dodecanoate (rxn25516; gapfilling)
H2O + NH3 + Ubiquinone-9 => CO2 + 7 H+ + rhodoquinone-9 (rxn25517; gapfilling)
S-Adenosyl-L-methionine + DMKH2-10 => S-Adenosyl-homocysteine + H+ + MKH2-10 (rxn25518; gapfilling)
S-Adenosyl-L-methionine + DMKH2-11 => S-Adenosyl-homocysteine + H+ + MKH2-11 (rxn25519; gapfilling)
S-Adenosyl-L-methionine + demethylmenaquinol-12 => S-Adenosyl-homocysteine + H+ + MKH2-12 (rxn25520; gapfilling)
10 Isopentenyldiphosphate + Farnesyldiphosphate => 10 PPi + all-trans-tridecaprenyl diphosphate (rxn25521; gapfilling)
S-Adenosyl-L-methionine + DMKH2-13 => S-Adenosyl-homocysteine + H+ + MKH2-13 (rxn25522; gapfilling)
7-deoxyloganetate + UDP-GLUCOSE <=> UDP + H+ + 7-Deoxyloganate (rxn25524; gapfilling)
6 ATP + 3 Glycine + 3 L-Threonine + 3 2,3-Dihydroxybenzoate <=> 3 H2O + 6 PPi + 6 AMP + 3 H+ + Corynebactin (rxn25527; gapfilling)
PPi + L-threonyl-AMP => ATP + H+ + L-Threonine (rxn25529; gapfilling)
ATP + coenzyme F420-2 => PPi + F390-A (rxn25532; gapfilling)
ATP + L-Glutamate + GLN-tRNAs <=> PPi + AMP + H+ + L-glutamyl-tRNAGln (rxn25533; gapfilling)
H2O + 4-isopropenyl-7-methyloxepan-2-one => H+ + 6-Hydroxy-3-isopropenylheptanoates (rxn25538; gapfilling)
NAD + (3R,6R)-6-hydroxy-3-isopropenylheptanoate <=> NADH + H+ + (3R)-3-Isopropenyl-6-oxoheptanoate (rxn25547; gapfilling)
ATP + CoA + (3R)-3-Isopropenyl-6-oxoheptanoate <=> ADP + Phosphate + (3R)-3-Isopropenyl-6-oxoheptanoyl-CoA (rxn25548; gapfilling)
Fumarate + m-Xylene => (3-methylbenzyl)succinate (rxn25560; gapfilling)
NAD + (3S,6R)-6-hydroxy-3-isopropenyl-heptanoate <=> NADH + H+ + (3S)-3-Isopropenyl-6-oxoheptanoate (rxn25561; gapfilling)
ATP + CoA + (3S)-3-Isopropenyl-6-oxoheptanoate <=> ADP + Phosphate + (3S)-3-Isopropenyl-6-oxoheptanoyl-CoA (rxn25562; gapfilling)
Succinyl-CoA + (3-methylbenzyl)succinate <=> Succinate + (3-methylbenzyl)succinyl-CoA (rxn25563; gapfilling)
(3-methylbenzyl)succinyl-CoA + Acceptor <=> (3-methylphenyl)itaconyl-CoA + Donor-H2 (rxn25570; gapfilling)
H2O + 6-isopropenyl-3-methyloxepan-2-one => H+ + 6-H-5-I-2-methylhexanoates (rxn25573; gapfilling)
H2O + 3'-Amino-3'-deoxy-AMP <=> Phosphate + 3'-amino-3'-deoxy adenosine (rxn25576; gapfilling)
L-Tyrosine + 3'-amino-3'-deoxy adenosine <=> H2O + N6,N6,O-tridemethylpuromycin (rxn25577; gapfilling)
Acetyl-CoA + N6,N6,O-tridemethylpuromycin => CoA + H+ + N-acetyl-N6,N6,O-tridemethylpuromycin (rxn25578; gapfilling)
H2O + CoA + (3-methylphenyl)itaconyl-CoA + Acceptor <=> Succinyl-CoA + 3-methylbenzoyl-CoA + Donor-H2 (rxn25579; gapfilling)
S-Adenosyl-L-methionine + N-acetyl-N6,N6,O-tridemethylpuromycin => S-Adenosyl-homocysteine + H+ + N-acetyl-N6,O-didemethylpuromycin (rxn25580; gapfilling)
S-Adenosyl-L-methionine + N-acetyl-N6,O-didemethylpuromycin <=> S-Adenosyl-homocysteine + H+ + N-Acetyl-O-demethylpuromycin (rxn25581; gapfilling)
3 O2 + Terpentetriene => 4 H+ + terpentecin (rxn25584; gapfilling)
Dihydrostreptomycin 6-phosphate => 2 H+ + Streptomycin 6-phosphate (rxn25595; gapfilling)
Fe(II)-NA => Nicotianamine + Fe+2 (rxn25597; gapfilling)
NADPH + O2 + H+ + (1'S)-averantin => H2O + NADP + (1'S,5'R)-hydroxyaverantin (rxn25607; gapfilling)
NAD + (1'S,5'R)-hydroxyaverantin <=> NADH + H+ + 5'-ketoaverantin (rxn25610; gapfilling)
NADPH + O2 + H+ + hydroxyversicolorone => H2O + NADP + 3-(2-(acetyloxy)ethyl)-2,3-dihydro-2,4,6,8-tetrahydroxyanthra(2,3-b)furan-5,10-dione (rxn25614; gapfilling)
H2O + 3-(2-(acetyloxy)ethyl)-2,3-dihydro-2,4,6,8-tetrahydroxyanthra(2,3-b)furan-5,10-dione => Acetate + versiconal (rxn25615; gapfilling)
NADPH + H+ + hydroxyversicolorone => NADP + versicolorone (rxn25616; gapfilling)
NADPH + H+ + 3-(2-(acetyloxy)ethyl)-2,3-dihydro-2,4,6,8-tetrahydroxyanthra(2,3-b)furan-5,10-dione => NADP + 9,10-Anthracenedione, 2-(3-(acetyloxy)-1-(hydroxymethyl)propyl)-1,3,6,8-tetrahydroxy-, (-)- (rxn25617; gapfilling)
NADPH + H+ + versiconal <=> NADP + 9,10-anthracenedione, 1,3,6,8-tetrahydroxy-2-(3-hydroxy-1-(hydroxymethyl)propyl)-, (-)- (rxn25618; gapfilling)
NADPH + O2 + H+ + versicolorone => H2O + NADP + 9,10-Anthracenedione, 2-(3-(acetyloxy)-1-(hydroxymethyl)propyl)-1,3,6,8-tetrahydroxy-, (-)- (rxn25619; gapfilling)
H2O + 9,10-Anthracenedione, 2-(3-(acetyloxy)-1-(hydroxymethyl)propyl)-1,3,6,8-tetrahydroxy-, (-)- => Acetate + 9,10-anthracenedione, 1,3,6,8-tetrahydroxy-2-(3-hydroxy-1-(hydroxymethyl)propyl)-, (-)- (rxn25620; gapfilling)
versiconal => H2O + Versicolorin C (rxn25621; gapfilling)
NADPH + Versicolorin C => NADP + 3 H+ + anthra[2,3-b]furo[3,2-d]furan-5,10-dione, 3a,12a-dihydro-4,6,8-trihydroxy-, (3aS-cis)- (rxn25622; gapfilling)
2 NADPH + 2 O2 + 2 H+ + dihydro-O-methylsterigmatocystin => H2O + 2 NADP + CO2 + Methanol + Aflatoxin B2 (rxn25633; gapfilling)
dihydro-O-methylsterigmatocystin => Aflatoxin G2 (rxn25635; gapfilling)
H2O + Oxamate => NH3 + Oxalate (rxn25636; gapfilling)
NADPH + H+ + Acetoacetyl-ACP <=> NADP + Beta-3-hydroxybutyryl-ACPs (rxn25637; gapfilling)
NADPH + H+ + Crotonyl-ACPs <=> NADP + Butyryl-ACP (rxn25638; gapfilling)
NADP + Decanoyl-ACP <=> NADPH + H+ + Trans-D2-decenoyl-ACPs (rxn25643; gapfilling)
NADP + Myristoyl-ACPs <=> NADPH + 2 H+ + (2E)-Tetradecenoyl-[acp] (rxn25646; gapfilling)
Malonyl-acyl-carrierprotein- + Myristoyl-ACPs <=> CO2 + 3-oxohexadecanoyl-acp + ACP (rxn25647; gapfilling)
H2O + Palmitoleoyl-ACPs <=> H+ + Palmitoleic acid + ACP (rxn25653; gapfilling)
NADP + R-3-hydroxypetroselinoyl-ACPs <=> NADPH + 3-oxo-petroselinoyl-ACPs (rxn25657; gapfilling)
2 H+ + R-3-hydroxypetroselinoyl-ACPs <=> H2O + Petrosel-2-enoyl-ACPs (rxn25658; gapfilling)
H2O + Cis-vaccenoyl-ACPs <=> H+ + ACP + (Z)-11-octadecenoic acid (rxn25660; gapfilling)
NADPH + H+ + a cis-vaccen-2-enoyl-[acp] <=> NADP + Cis-vaccenoyl-ACPs (rxn25663; gapfilling)
Formaldehyde + H+ + 4-hydroxy-5-methyl-3-2H-furanone <=> H2O + (2E)-ethylidene-4-hydroxy-5-methyl-3(2H)-furanone (rxn25664; gapfilling)
H+ + Acetaldehyde + 4-hydroxy-5-methyl-3-2H-furanone <=> H2O + (2E)-2-ethylidene-4-hydroxy-5-methyl-3(2H)-furanone (rxn25665; gapfilling)
H+ + Propanal + 4-hydroxy-5-methyl-3-2H-furanone <=> H2O + (2E)-4-hydroxy-5-methyl-2-propylidene-3(2H)-furanone (rxn25666; gapfilling)
H+ + Butanal + 4-hydroxy-5-methyl-3-2H-furanone <=> H2O + (2E)-2-butylidene-4-hydroxy-5-methyl-3(2H)-furanone (rxn25667; gapfilling)
NADPH + H+ + (2E)-ethylidene-4-hydroxy-5-methyl-3(2H)-furanone => NADP + 4-hydroxy-2,5-dimethyl-3(2H)-furanone (rxn25668; gapfilling)
NADPH + (2E)-2-ethylidene-4-hydroxy-5-methyl-3(2H)-furanone => NADP + 2-ethyl-4-hydroxy-2-methyl-3(2H)-furanone (rxn25669; gapfilling)
NADPH + (2E)-2-butylidene-4-hydroxy-5-methyl-3(2H)-furanone => NADP + 2-butyl-4-hydroxy-5-methyl-3(2H)-furanone (rxn25670; gapfilling)
beta-D-Fructose 1,6-bisphosphate <=> 4-hydroxy-5-methyl-3-2H-furanone (rxn25671; gapfilling)
NADPH + (2E)-4-hydroxy-5-methyl-2-propylidene-3(2H)-furanone => NADP + 4-hydroxy-5-methyl-2-propyl-3(2H)-furanone (rxn25672; gapfilling)
furaneol (enol form) => 4-hydroxy-2,5-dimethyl-3(2H)-furanone (rxn25673; gapfilling)
S-Adenosyl-L-methionine + furaneol (enol form) <=> S-Adenosyl-homocysteine + H+ + methoxyfuraneol (enol form) (rxn25674; gapfilling)
NAD + UDP-GLUCOSE <=> NADH + H+ + UDP-3-ketoglucose (rxn25677; gapfilling)
L-Glutamine + 2 H+ + UDP-3-ketoglucose <=> L-Glutamate + UDP-kanosamine (rxn25678; gapfilling)
H2O + UDP-kanosamine => UDP + H+ + Kanosamine (rxn25679; gapfilling)
Phosphate + Acyl-[acyl-carrier protein] <=> ACP + Acyl-Phosphates (rxn25683; gapfilling)
Glycerol-3-phosphate + Acyl-Phosphates <=> Phosphate + ACYL-SN-GLYCEROL-3P (rxn25684; gapfilling)
ATP + AHBA + Polyketide-ACP-Proteins <=> PPi + AMP + Amino-Hydroxybenzoyl-Acps (rxn25686; gapfilling)
NADPH + 4 H+ + Malonyl-CoA + 2 D-methylmalonyl-CoA + Amino-Hydroxybenzoyl-Acps <=> NADP + 3 CoA + 3 CO2 + Rifamycin-Tetraketide-Acps (rxn25687; gapfilling)
Rifamycin-Tetraketide-Acps <=> Rifamycin-Cyc-Pentaketide-Acps (rxn25688; gapfilling)
H2O + O2 + Primary-Amines <=> NH3 + H2O2 + Aldehydes (rxn25689; gapfilling)
H2O + O2 + Monoamines <=> H2O2 + Aldehydes + Primary-Amines (rxn25691; gapfilling)
O2 + cis-octadec-9-enoyl-coa + Donor-H2 <=> 2 H2O + Linoleoyl-CoA + Acceptor (rxn25694; gapfilling)
4 NADPH + 14 H+ + Malonyl-CoA + 5 D-methylmalonyl-CoA + Rifamycin-Cyc-Pentaketide-Acps <=> 2 H2O + 4 NADP + 6 CoA + 6 CO2 + Rifamycin-Undecaketide-Acps (rxn25696; gapfilling)
ADPglucose + D-Glucose <=> ADP + H+ + TRHL (rxn25697; gapfilling)
Rifamycin-Undecaketide-Acps <=> Proansamycin X + Polyketide-ACP-Proteins (rxn25698; gapfilling)
Proansamycin X => 3 H+ + 34alpha-deoxy-rifamycin W (rxn25699; gapfilling)
34alpha-deoxy-rifamycin W => Rifamycin W (rxn25700; gapfilling)
D-Glucose + UDP-GLUCOSE <=> UDP + H+ + TRHL (rxn25702; gapfilling)
16:1-delta9-CoA <=> 2 H+ + 16:2-delta9,12-CoA (rxn25703; gapfilling)
16:2-delta9,12-CoA <=> 2 H+ + 16:3-delta9,12,15-CoA (rxn25704; gapfilling)
2 H+ + Malonyl-CoA + Palmitoyl-ACP <=> CoA + CO2 + 3-Oxostearoyl-[acp] (rxn25716; gapfilling)
O2 + H+ + NADH-P-OR-NOP + Thalian-diols <=> 2 H2O + Desaturated-Thalian-diols + NAD-P-OR-NOP (rxn25723; gapfilling)
(E)-2-methylbutanal oxime <=> (Z)-2-methylbutanal oxime (rxn25729; gapfilling)
(Z)-2-methylbutanal oxime => H2O + 2-methylbutyronitrile (rxn25731; gapfilling)
NADPH + O2 + H+ + 2-methylbutyronitrile => H2O + NADP + 2-Hydroxy-2-methylbutyronitriles (rxn25732; gapfilling)
H+ + Malonyl-CoA + Lauroyl-CoA => CoA + CO2 + 3-Oxotetradecanoyl-CoA (rxn25735; gapfilling)
H+ + Malonyl-CoA + Myristoyl-CoA => CoA + CO2 + 3-Oxopalmitoyl-CoA (rxn25736; gapfilling)
H+ + Malonyl-CoA + Butyryl-ACP => CoA + CO2 + 3-Oxohexanoyl-[acp] (rxn25737; gapfilling)
H+ + Malonyl-CoA + Octanoyl-ACP => CoA + CO2 + 3-oxodecanoyl-acp (rxn25739; gapfilling)
H+ + Malonyl-CoA + Decanoyl-ACP => CoA + CO2 + 3-oxododecanoyl-acp (rxn25740; gapfilling)
H+ + Malonyl-CoA + Dodecanoyl-ACP => CoA + CO2 + 3-oxotetradecanoyl-acp (rxn25741; gapfilling)
H+ + Malonyl-CoA + Myristoyl-ACPs <=> CoA + CO2 + 3-oxohexadecanoyl-acp (rxn25742; gapfilling)
NADH + H+ + Crotonyl-ACPs <=> NAD + Butyryl-ACP (rxn25743; gapfilling)
NAD + Decanoyl-ACP <=> NADH + H+ + Trans-D2-decenoyl-ACPs (rxn25747; gapfilling)
NAD + Myristoyl-ACPs <=> NADH + 2 H+ + (2E)-Tetradecenoyl-[acp] (rxn25750; gapfilling)
O2 + Donor-H2 + Linoleoyl-groups <=> 2 H2O + Acceptor + Alpha-linolenoyl-groups (rxn25755; gapfilling)
O2 + Donor-H2 + Oleoyl-groups <=> 2 H2O + Acceptor + Linoleoyl-groups (rxn25758; gapfilling)
H+ + cis-octadec-9-enoyl-coa + Lipids <=> CoA + Oleoyl-groups (rxn25761; gapfilling)
ATP + CoA + Linoleate => PPi + AMP + Linoleoyl-CoA (rxn25762; gapfilling)
ATP + L-Phenylalanine + NRPS-PCP-Proteins <=> PPi + AMP + (3R)-3-amino-4-phenylbutan-2-one-[NRPS-pcp] (rxn25764; gapfilling)
4 ATP + Ornithine + L-Leucine + L-Proline + L-Valine + (3R)-3-amino-4-phenylbutan-2-one-[NRPS-pcp] <=> 4 PPi + 4 AMP + 4 H+ + 5-amino-2-(2-{[1-(2-amino-3-phenylpropanoyl)pyrrolidin-2-yl]formamido}-3-methylbutanamido)-N-(5-methyl-2-oxohexan-3-yl)pentanamide-[acp] (rxn25765; gapfilling)
2 5-amino-2-(2-{[1-(2-amino-3-phenylpropanoyl)pyrrolidin-2-yl]formamido}-3-methylbutanamido)-N-(5-methyl-2-oxohexan-3-yl)pentanamide-[acp] <=> 2 H+ + Gramicidin S + 2 NRPS-PCP-Proteins (rxn25766; gapfilling)
O2 + H+ + Linoleate + NADH-P-OR-NOP <=> H2O + Vernolic acid + NAD-P-OR-NOP (rxn25774; gapfilling)
H2O + Iminodiacetate => Glycine + Glyoxalate + 2 H+ (rxn25779; gapfilling)
CPD-10363 + D-Galactosyl-12-diacyl-glycerols <=> 1,2-Diacyl-sn-glycerol + CPD-10364 (rxn25788; gapfilling)
NADPH + IdB 1027 <=> H2O + NADP + (-)-Epicatechin (rxn25790; gapfilling)
Malonate + Malonate-Decarboxylases-Acetyl-Form <=> Acetate + Malonate-Decarboxylases-Malonyl-Form (rxn25792; gapfilling)
H+ + Malonate-Decarboxylases-Malonyl-Form <=> CO2 + Malonate-Decarboxylases-Acetyl-Form (rxn25793; gapfilling)
Tetrahydrofolate + 3-Methylthiopropionate <=> 5-Methyltetrahydrofolate + 3-mercaptopropanoic acid (rxn25796; gapfilling)
NADH + H+ + DMSO <=> H2O + NAD + Methyl sulfide (rxn25797; gapfilling)
2-Oxoglutarate + L-Serine <=> L-Glutamate + Hydroxypyruvate (rxn25799; gapfilling)
2 H+ + 2-NO-4,6-dinitrotoluene <=> 2-Hydroxylamino-4,6-dinitrotoluene (rxn25801; gapfilling)
2-Hydroxylamino-4,6-dinitrotoluene + UDP-GLUCOSE => UDP + H+ + 2-HADNT O-glucoside (rxn25802; gapfilling)
2 H+ + 2-Hydroxylamino-4,6-dinitrotoluene <=> H2O + 2-Amino-4,6-dinitrotoluene (rxn25803; gapfilling)
2-Amino-4,6-dinitrotoluene + UDP-GLUCOSE => UDP + H+ + 2-ADNT glucoside (rxn25804; gapfilling)
2 H+ + 4-NO-2,6-dinitrotoluene <=> 4-Hydroxylamino-2,6-dinitrotoluene (rxn25806; gapfilling)
4-Hydroxylamino-2,6-dinitrotoluene + UDP-GLUCOSE => UDP + H+ + 4-HADNT O-glucoside (rxn25807; gapfilling)
4-Hydroxylamino-2,6-dinitrotoluene + UDP-GLUCOSE => UDP + H+ + 4-HADNT C-glucoside (rxn25808; gapfilling)
2 H+ + 4-Hydroxylamino-2,6-dinitrotoluene <=> H2O + 4-Amino-2,6-dinitrotoluene (rxn25809; gapfilling)
4-Amino-2,6-dinitrotoluene + UDP-GLUCOSE => UDP + H+ + 4-ADNT glucoside (rxn25810; gapfilling)
2-Hydroxylamino-4,6-dinitrotoluene + UDP-GLUCOSE => UDP + H+ + 2-HADNT C-glucoside (rxn25812; gapfilling)
4-methylthio 2-oxobutyrate + Donor-H2 <=> Acceptor + 2-hydroxy-4-methylthiobutanoate (rxn25813; gapfilling)
2-hydroxy-4-methylthiobutanoate + Methylated-methyl-acceptors <=> 4-dimethylsulfonio-2-hydroxybutyrate + Demethylated-methyl-acceptors (rxn25814; gapfilling)
H2O + 4-dimethylsulfonio-2-hydroxybutyrate => CO2 + 4 H+ + DMSP (rxn25816; gapfilling)
H+ + S-Methyl-L-methionine => CO2 + DMSP-amine (rxn25817; gapfilling)
H2O + O2 + DMSP-amine => NH3 + H2O2 + 3-dimethylsulfoniopropionaldehyde (rxn25818; gapfilling)
H2O + NAD + 3-dimethylsulfoniopropionaldehyde <=> NADH + 2 H+ + DMSP (rxn25819; gapfilling)
H+ + S-Methyl-L-methionine + 2-Oxo-carboxylates <=> CO2 + Amino-Acids-20 + 3-dimethylsulfoniopropionaldehyde (rxn25821; gapfilling)
H2O + Methyl sulfide + 2 Oxidized-cytochromes-c2 <=> 2 H+ + DMSO + 2 Reduced-cytochromes-c2 (rxn25825; gapfilling)
NADPH + O2 + H+ + Methyl sulfide <=> H2O + NADP + DMSO (rxn25826; gapfilling)
NADPH + O2 + H+ + DMSO <=> H2O + NADP + Dimethyl sulfone (rxn25827; gapfilling)
O2 + FMNH2 + Dimethyl sulfone <=> FMN + Formaldehyde + 3 H+ + methanesulfonate (rxn25828; gapfilling)
NH3 + Oxaloacetate => H2O + Iminoaspartate (rxn25829; gapfilling)
Biotinylated-MadF-Proteins + Malonate-Decarboxylases-Malonyl-Form <=> Carboxylated-Biotinylated-MadF-Proteins + Malonate-Decarboxylases-Acetyl-Form (rxn25830; gapfilling)
ATP + Acetate + Malonate-Decarboxylases-Thiol-Form <=> PPi + AMP + Malonate-Decarboxylases-Acetyl-Form (rxn25831; gapfilling)
H2O + PHOSPHATIDYL-MYO-INOSITOL-45-BISPHOSPHA <=> Phosphate + 1-PHOSPHATIDYL-1D-MYO-INOSITOL-5-PHOSPHA (rxn25833; gapfilling)
L-Cysteine + ThiI-L-cysteine <=> L-Alanine + H+ + ThiI-S-sulfanylcysteine (rxn25837; gapfilling)
H+ + Adenylated-ThiS-Proteins + ThiI-S-sulfanylcysteine <=> AMP + Sulfur-Carrier-Proteins-ThiI + Thiocarboxyadenylated-ThiS-Proteins (rxn25838; gapfilling)
ATP + H+ + Thi-S <=> PPi + Adenylated-ThiS-Proteins (rxn25839; gapfilling)
(25S)-3alpha,7alpha,12alpha-Trihydroxy-5beta-cholestan-26-oyl-CoA + Acceptor <=> (24E)-3alpha,7alpha,12alpha-trihydroxy-5beta-cholest-24-enoyl-CoA + Donor-H2 (rxn25842; gapfilling)
NAD + (24R)-hydroxy,(25R)-trihydroxycholestanoyl-CoA <=> NADH + H+ + 3alpha,7alpha,12alpha-Trihydroxy-5beta-24-oxocholestanoyl-CoA (rxn25844; gapfilling)
NADP + 16-Hydroxypalmitate <=> NADPH + H+ + 16-Oxo-palmitate (rxn25847; conditional)
H2O + NADP + 16-Oxo-palmitate <=> NADPH + 2 H+ + Hexadecanedioate (rxn25848; conditional)
Oleate + A-LIPID-HYDROPEROXIDE <=> cis-9,10-Epoxystearic acid + Alcohols (rxn25849; gapfilling)
S-Adenosyl-L-methionine + Chrysosplenol C <=> S-Adenosyl-homocysteine + H+ + Chrysosplenetin (rxn25855; gapfilling)
cis-indole-2,3-dihydrodiol => H2O + Indoxyl (rxn25856; gapfilling)
2 NADH + O2 + indol => 2 NAD + cis-indole-2,3-dihydrodiol (rxn25857; gapfilling)
H+ + Arsenate + Red-Glutaredoxins <=> H2O + Arsenite + Ox-Glutaredoxins (rxn25858; gapfilling)
O2 + 2 Indoxyl => 2 H2O + cystoceva (rxn25859; gapfilling)
S-Adenosyl-L-methionine + Indoleacetate <=> S-Adenosyl-homocysteine + IAA methyl ester (rxn25866; gapfilling)
Provitamin D3 + UV <=> Previtamin D(3) (rxn25868; gapfilling)
Previtamin D(3) + deltaH <=> Vitamin D3 (rxn25869; gapfilling)
H2O + p-Ethylphenol + Acceptor <=> S-1-(4-hydroxyphenyl)-ethanol + Donor-H2 (rxn25870; gapfilling)
NAD + S-1-(4-hydroxyphenyl)-ethanol <=> NADH + H+ + 4'-Hydroxyacetophenone (rxn25871; gapfilling)
2 H2O + ATP + CO2 + 4'-Hydroxyacetophenone => 2 Phosphate + AMP + 3 H+ + 4-hydroxybenzoyl-acetate (rxn25872; gapfilling)
ATP + CoA + 4-hydroxybenzoyl-acetate => PPi + AMP + 4-hydroxybenzoyl-acetyl-CoA (rxn25873; gapfilling)
CoA + 4-hydroxybenzoyl-acetyl-CoA <=> Acetyl-CoA + 4-Hydroxybenzoyl-CoA (rxn25874; gapfilling)
NADPH + O2 + H+ + 5beta-Cholestane-3alpha,7alpha-diol => H2O + NADP + (25R)-5beta-cholestane-3alpha,7alpha,26-triol (rxn25880; gapfilling)
NAD + (25R)-5beta-cholestane-3alpha,7alpha,26-triol <=> NADH + H+ + (25R)-3alpha,7alpha-dihydroxy-5beta-cholestan-26-al (rxn25881; gapfilling)
H2O + NAD + (25R)-3alpha,7alpha-dihydroxy-5beta-cholestan-26-al <=> NADH + 2 H+ + 3alpha,7alpha-Dihydroxy-5beta-cholestanate (rxn25882; gapfilling)
H2O + (24E)-3alpha,7alpha-dihydroxy-5beta-cholest-24-enoyl-CoA <=> (24R,25R)-3alpha,7alpha,24-trihydroxy-5beta-cholestanoyl CoA (rxn25885; gapfilling)
NAD + (24R,25R)-3alpha,7alpha,24-trihydroxy-5beta-cholestanoyl CoA <=> NADH + H+ + 3alpha,7alpha-dihydroxy-24-oxo-5beta-cholestanoyl CoA (rxn25887; gapfilling)
CoA + 3alpha,7alpha-dihydroxy-24-oxo-5beta-cholestanoyl CoA <=> Propionyl-CoA + Chenodeoxycholoyl-CoA (rxn25889; gapfilling)
O2 + 2-Oxoglutarate + MCPA => CO2 + Succinate + Glyoxalate + 4-Chloro-2-methylphenol (rxn25896; gapfilling)
NADPH + O2 + H+ + 4-Chloro-2-methylphenol => H2O + NADP + 5-Chloro-3-methylcatechol (rxn25897; gapfilling)
NADH + O2 + H+ + 3-chlorobenzoate => NAD + 3-chloro-3,5-cyclohexadiene-l,2-diol-1-carboxylate (rxn25900; gapfilling)
NADH + O2 + H+ + 3-chlorobenzoate => NAD + 5-chloro-3,5-cyclohexadiene-l,2-diol-1-carboxylate (rxn25901; gapfilling)
NAD + 3-chloro-3,5-cyclohexadiene-l,2-diol-1-carboxylate => NADH + CO2 + 3-Chlorocatechol (rxn25902; gapfilling)
NAD + 5-chloro-3,5-cyclohexadiene-l,2-diol-1-carboxylate => NADH + CO2 + 4-Chlorocatechol (rxn25903; gapfilling)
1,2,4,5-tetrachlorobenzene dihydrodiol <=> H+ + Cl- + 3,4,6-Trichlorocatechol (rxn25905; gapfilling)
NAD + 1,2-dichlorobenzene dihydrodiol => NADH + H+ + 3,4-dichlorocatechol (rxn25907; gapfilling)
NAD + 1,2,3-trichlorobenzene dihydrodiol => NADH + H+ + 3,4,5-trichlorocatechol (rxn25909; gapfilling)
O2 + 3,4-dichlorocatechol => 2 H+ + 2,3-dichloro-cis,cis-muconate (rxn25910; gapfilling)
NADH + 5-chloromaleylacetate <=> NAD + Cl- + Maleylacetate (rxn25911; gapfilling)
2,3-dichloro-cis,cis-muconate <=> Cl- + 5-chloro-4-carboxymethylene-but-2-en-4-olide (rxn25912; gapfilling)
H2O + 5-chloro-4-carboxymethylene-but-2-en-4-olide => H+ + 5-chloromaleylacetate (rxn25913; gapfilling)
(+)-5-chloromuconolactone <=> H+ + Cl- + trans-4-Carboxymethylenebut-2-en-4-olide (rxn25915; gapfilling)
H+ + 2-chloro-4-methyl-cis,cis-muconate <=> 2-chloro-4-methyl-cis-dienelactone (rxn25917; gapfilling)
H+ + 2-chloro-4-methyl-cis,cis-muconate => 5-chloro-3-methyl-cis-dienelactone (rxn25918; gapfilling)
O2 + 5-Chloro-3-methylcatechol => 2 H+ + 4-chloro-2-methyl-cis,cis-muconate (rxn25921; gapfilling)
4-chloro-2-methyl-cis,cis-muconate <=> Cl- + 2-methyl-cis-dienelactone (rxn25922; gapfilling)
4-chloro-2-methyl-cis,cis-muconate <=> Cl- + 2-methyl-trans-dienelactone (rxn25923; gapfilling)
H+ + 4-chloro-2-methyl-cis,cis-muconate <=> 3-chloro-5-methyl-muconolactone (rxn25924; gapfilling)
NAD + 5-chloro-3-methyl benzene dihydrodiol => NADH + H+ + 5-Chloro-3-methylcatechol (rxn25926; gapfilling)
NAD + 3-chlorobenzyl alcohol <=> NADH + H+ + 3-chlorobenzaldehyde (rxn25928; gapfilling)
H2O + NAD + 3-chlorobenzaldehyde <=> NADH + 2 H+ + 3-chlorobenzoate (rxn25930; gapfilling)
NADPH + H+ + 2 Farnesyldiphosphate => NADP + 2 PPi + C30 botryococcene (rxn25931; gapfilling)
H2O + 1,3,6,8-Naphthalenetetrol <=> 5 H+ + Flaviolin (rxn25941; gapfilling)
5 CoA + CO2 + 1,3,6,8-Naphthalenetetrol => 5 Malonyl-CoA (rxn25942; gapfilling)
UDP-galactose + Sucrose <=> UDP + H+ + alpha-D-Gal-(1->3)-alpha-D-Gal-(1->2)-beta-D-Fru (rxn25943; gapfilling)
2 H+ + Ox-Thioredoxin + 2 Reduced-ferredoxins <=> 2 Oxidized-ferredoxins + Red-Thioredoxin (rxn25944; gapfilling)
NADH + O2 + H+ + Propene => H2O + NAD + 12-EPOXYPROPANE (rxn25950; gapfilling)
CoA + 3-Oxopropanoate + NAD-P-OR-NOP <=> CO2 + Acetyl-CoA + NADH-P-OR-NOP (rxn25951; gapfilling)
13 Isopentenyldiphosphate + Farnesyldiphosphate => 13 PPi + di-trans, poly-cis-polyprenyl diphosphate (C80) (rxn25952; gapfilling)
H2O + di-trans, poly-cis-polyprenyl diphosphate (C80) => PPi + di-trans, poly-cis-polyprenol (C80) (rxn25953; gapfilling)
NADPH + H+ + di-trans, poly-cis-polyprenol (C80) => NADP + DOLICHOL (rxn25954; gapfilling)
2 D-Galactosyl-12-diacyl-glycerols <=> 1,2-Diacyl-sn-glycerol + Galactosyl-galactosyl-diacyl-glycerols (rxn25955; gapfilling)
H2O + UDP-N-acetylglucosamine => UDP + H+ + N-acetyl-beta-D-mannosamine (rxn25962; gapfilling)
CTP + Neu5Ac => PPi + CMP-N-acetylneuraminate (rxn25964; gapfilling)
Phosphoenolpyruvate + 5 H+ + D-mannose-6-phosphate => Phosphate + 2-keto-3-deoxy-D-glycero-D-galacto-nononate-9-phosphate (rxn25966; gapfilling)
H2O + 2-keto-3-deoxy-D-glycero-D-galacto-nononate-9-phosphate <=> Phosphate + 2-keto-3-deoxy-D-glycero-D-galacto-nononate (rxn25967; gapfilling)
CTP + 2-keto-3-deoxy-D-glycero-D-galacto-nononate => PPi + CMP-2-keto-3-deoxy-D-glycero-D-galacto-nononate (rxn25968; gapfilling)
H2O + Acceptor + Deoxy-Ribonucleoside-Diphosphates <=> Donor-H2 + Ribonucleoside-Diphosphates (rxn25974; gapfilling)
CoA + Pyruvate-dehydrogenase-acetylDHlipoyl => Acetyl-CoA + Pyruvate-dehydrogenase-dihydrolipoate (rxn25978; gapfilling)
CO2 + Pyruvate-dehydrogenase-acetylDHlipoyl => Pyruvate + H+ + Pyruvate-dehydrogenase-lipoate (rxn25979; gapfilling)
Lipoyl-ACP + Apo-GcvH <=> ACP + PROTEIN-LIPOYLLYSINE (rxn25980; gapfilling)
ATP + H+ + (R)-Lipoic acid + Apo-GcvH <=> PPi + AMP + PROTEIN-LIPOYLLYSINE (rxn25981; gapfilling)
CoA + Oxo-glutarate-dehydro-suc-DH-lipoyl => Succinyl-CoA + Oxo-glutarate-dehydrogenase-DH-lipoyl (rxn25982; gapfilling)
S-Adenosyl-L-methionine + tRNA-with-7-aminomethyl-7-deazaguanine <=> L-Methionine + H+ + Adenine + tRNAs-containing-epoxy-quenosine (rxn25988; gapfilling)
kdo2-lipid a + Phospholipids <=> hepta-acylated KDO(2)-lipid (A) + A-GLYCEROL-ESTER (rxn25992; gapfilling)
L-1-PHOSPHATIDYL-GLYCEROL + Prolipoproteins <=> DL-Glyceryl 1-phosphate + Diacylglycerol-Prolipoproteins (rxn25995; gapfilling)
kdo2-lipid a + 2 Undecaprenyl phosphate alpha-L-Ara4N <=> 2 di-trans,poly-cis-Undecaprenyl phosphate + 4'-alpha-L-Ara4N-alpha-Kdo-(2->4)-alpha-Kdo-(2->6)-[P4'-alpha-L-ara4N]-lipid A (rxn25998; gapfilling)
H2O + Selenite + Acceptor <=> Selenate + Donor-H2 (rxn26004; gapfilling)
H+ + Malonyl-acyl-carrierprotein- + Cis-delta-3-decenoyl-ACPs <=> CO2 + ACP + a 3-oxo-cis-delta5-dodecenoyl-[acp] (rxn26005; gapfilling)
NADPH + a 3-oxo-cis-delta5-dodecenoyl-[acp] <=> NADP + a 3-hydroxy cis delta5-dodecenoyl-[acp] (rxn26006; gapfilling)
a 3-hydroxy cis delta5-dodecenoyl-[acp] <=> H2O + H+ + Trans-D3-cis-D5-dodecenoyl-ACPs (rxn26007; gapfilling)
NADPH + Trans-D3-cis-D5-dodecenoyl-ACPs <=> NADP + H+ + Cis-Delta5-dodecenoyl-ACPs (rxn26008; gapfilling)
ATP + L-Serine + H+ + SEC-tRNAs <=> PPi + AMP + L-seryl-SEC-tRNAs (rxn26009; gapfilling)
Isovaleryl-CoA + ETF-Oxidized <=> Dimethylacryloyl-CoA + ETF-Reduced (rxn26011; gapfilling)
GTP + H+ + Molybdoenzyme molybdenum cofactor <=> PPi + MGD (rxn26021; gapfilling)
H2O2 + Red-Thioredoxin => 2 H2O + Ox-Thioredoxin (rxn26026; gapfilling)
NADPH + H+ + ETR-Quinones <=> NADP + ETR-Quinols (rxn26027; gapfilling)
O2 + FMNH2 + Alkanesulfonates <=> H2O + FMN + Sulfite + Aldehydes (rxn26030; gapfilling)
O2 + 2,3-Dihydroxybenzoate => 2 H+ + 2-carboxymuconate (rxn26033; gapfilling)
O2 + 4 H+ + 4 Cu(I) => 2 H2O + 4 Cu2+ (rxn26035; gapfilling)
L-Cysteine + L-Cysteine-Desulfurases <=> L-Alanine + H+ + Persulfurated-L-cysteine-desulfurases (rxn26037; gapfilling)
beta-D-Fructose 6-phosphate <=> Glyceraldehyde3-phosphate + Glycerone (rxn26038; gapfilling)

These steps belong to the pathway Other reactions. (part 27 of 37)